Pathway figure: Adenosine, Schizophrenia and Cancer: Does the Purinergic System Offer a Pathway to Treatment?
Paper: Adenosine, Schizophrenia and Cancer: Does the Purinergic System Offer a Pathway to Treatment?. Abdul-Rizaq Hamoud, et al. Int J Mol Sci. 2022 Oct;23(19):11835. PMC9570456, F2
Automatic matches of the figure's words to Homo sapiens gene names (unchecked): NT5E, ADK, ADO, ADA

Caption: ATP and adenosine metabolism and signaling in cancer and schizophrenia. Perturbations in extracellular adenosine generating pathways are implicated in schizophrenia (green arrows) and cancer (red arrows). Differential purinergic (P1 and P2 receptors) receptor expression is reported in schizophrenia and cancer. ADA adenosine deaminase, ADK adenosine kinase, ADO adenosine, ATP adenosine triphosphate, ADP adenosine diphosphate AMP adenosine monophosphate, ENTPD ectonucleoside triphosphate diphosphohydrolases, NT5E ecto-5′nucleotidase. Generated in Biorender.
